The Heme synthesis pathway across different locations
Compartmentalization of the Edinburgh Human Metabolic Network. Tong Hao, et al. BMC Bioinformatics. 2010;11:393-393. PMC2918583, F6
